a (2E)-docos-2-enoyl-[acp domain within a fatty acid synthase] (cpd48727) in ModelSEED biochemistry

formula C36H66N3O9PR2S, charge 0; SMILES *[NH2+][C@@H](COP(=O)([O-])OCC(C)(C)[C@@H](O)C(=O)NCCC(=O)NCCSC(=O)/C=C/CCCCCCCCCCCCCCCCCCC)C(*)=O

MetaCyc Docos-2-enoyl-TYPE-I-FAS-ACPs

Formed in:
- a (3R)-3-hydroxydocosanoyl-[acp domain within a fatty acid synthase] <=> H2O + a (2E)-docos-2-enoyl-[acp domain within a fatty acid synthase] (rxn57447)
- NADP + a docosanoyl-[acp domain within a fatty acid synthase] <=> NADPH + H+ + a (2E)-docos-2-enoyl-[acp domain within a fatty acid synthase] (rxn57730)